MNXR170674: reaction in the MetaNetX namespace

Reaction: apo--[retinol-binding protein] + 2-dodecanoyl-sn-glycero-3-phosphocholine + all-trans-retinyl dodecanoate = all-trans-retinol--[retinol-binding protein] + 1,2-didodecanoyl-sn-glycero-3-phosphocholine
Not balanced or not checked.

The same reaction in each source database:
- Rhea 56248: 1,2-didodecanoyl-sn-glycero-3-phosphocholine + all-trans-retinol--[retinol-binding protein] = 2-dodecanoyl-sn-glycero-3-phosphocholine + all-trans-retinyl dodecanoate + apo--[retinol-binding protein]
